Pathway figure: Effect of BDNF/TrkB and downstream signaling pathways on central sensitization following C-fiber activity
Paper: PI3-kinase/Akt Pathway-Regulated Membrane Insertion of Acid-Sensing Ion Channel 1a Underlies BDNF-Induced Pain Hypersensitivity. Bo Duan, et al. J Neurosci. 2012 May 2;32(18):6351-6363. PMC6622133, F9

Caption: Schematic diagram of the effect of BDNF/TrkB and downstream signaling pathways on central sensitization following C-fiber activity. Both BDNF and glutamate are released from presynaptic DRG neurons following C-fiber activity by peripheral capsaicin treatment. Activation of postsynaptic TrkB receptor in the spinal dorsal horn by BDNF induces intracellular PKC activation and enhances NMDAR function via phosphorylation. On the other hand, BDNF also activates intracellular PI3K/Akt pathway, and then induces ASIC1a phosphorylation and forward targeting to neuron surface. ASIC1a channels sense synaptic acidosis and cause membrane depolarization via Na+ and Ca2+ influx, which may facilitate NMDAR activation and induce central sensitization. Blockade of ASIC1a channel trafficking by fusion of S25-peptide to obstruct the phosphorylation of ASIC1a at Ser25 attenuates BDNF-mediated mechanical hyperalgesia (right). Moreover, release of BDNF from spinal microglia following peripheral nerve injury () may also facilitate forward trafficking of ASIC1a and then induces central sensitization.
